Methyl Methanesulfonate (part 2 of 2)
Danio rerio, Comparative Toxicogenomics Database, MeSH D008741

Methyl Methanesulfonate results in decreased expression of mRNA:
- abca1a, abca1b, abca2, abca5, abcc6a, abi1b, abtb2b, acacb, acap3a, ackr3b, acoxl, acsf2, acsl1a, acss3, acvr1ba, acvr2aa, acvrl1, ada, adam10a, adam9a, adamts12, adamts18, adamts2a, adamts8a, adamtsl3, adamtsl4, adamtsl5, adamtsl7, adarb1a, adarb1b, adcy2b, adcy5, adcy6a, adcy6b, add2, add3a, adgra2, adgrb1a, adgrb1b, adgrl1a, adgrl2a, adgrl3.1, adgrv1, adh5, adka, adora2b, adprh, aebp1a, aep1, afap1, afap1l1a, afdna, aff2, agap1, agpat9l, agrn, agtr2, ahcyl1, ahnak, aif1l, ajap1, ak4, akap12b, akna, aldh1a2, aldh1l1, aldh2.2, aldh9a1a.1, aldoab, aldoca, alox12, alpl, alx4a, angpt1, angptl1a, angptl2a, angptl3, angptl5, ank3a, ankha, ankib1a, ankrd10b, ankrd1a, ankrd27, ankrd29, ankrd44, anks1b, anln, ano5a, anos1b, anp32a, antxr1c, anxa13l, anxa1a, anxa2a, anxa4, ap1m3, appb, arap3, arb2a, arhgap17b, arhgap19, arhgap23a, arhgap27l, arhgap29a, arhgap32b, arhgap35a, arhgap35b, arhgap4b, arhgdia, arhgef10la, arhgef25b, arhgef28a, arhgef2a, arhgef39, arhgef4, arhgef40, arid3c, arid5b, arl2, arl4ab, arl4ca, arl4cb, armc2, arrb2b, arrdc3a, arvcfb, asap1b, asap2a, asap2b, asap3, ascc3, aspn, astn1, atad5a, atn1, atp11c, atp8a2, atp8b3, atrnl1a, atrnl1b, atrx, atxn1a, atxn1b, aurka, aurkb, auts2a, b3galt1a, b3gat1a, b3gat2 (PMID 26011545)
- b3gnt5a, b3gnt9, b4galnt1a, b4galnt4a, b4galt2, b4galt5, bach2a, bach2b, bahcc1b, baiap2a, bard1, bcam, bcar3, bcas3, bcl7bb, bcr, bgna, bhlhe23, bhlhe40, bin1b, blm, bmb, bmp1a, bmp2b, bmp4, bmpr1aa, bmpr2b, bnc2, bnip3la, boc, boka, bora, braf, brf1b, brinp2, brinp3a.2, brip1, bsnb, abtb3a, btbd6b, btr16, bub1, bub1ba, bub1bb, c1qtnf12, c1qtnf6a, c7a, ca10a, ca16b, cabin1, cables2b, cachd1, cacna1aa, cacna1c, cacna1g, cacna2d1a, cacna2d2b, cacnb1, cacnb3b, cacnb4b, cacng5a, cacng8b, cadm1a, cadm2a, cadm3, cadpsa, calhm6, calua, camk1b, camk2b1, camk2d1, camk2d2, camk2g1, camk2g2, camkk1a, camkvb, camsap3, camta1a, camta1b, capn2a, capn2b, capns1b, card19, caska, casz1, cavin1b, cavin2b, cbarpb, cbfa2t3, cblb, cbln1, cbsb, cbx1a, ccdc102a, ccdc125, ccdc80, ccdc85ca, ccdc88b, ccdc88c, ccna2, ccnb1, ccnb2, ccnb3, ccnd2b, ccser2b, cd151, cd248b, cd276, cd44a, cd81a, cd82a, cd99, cdc14b, cdc25b, cdc34a, cdc42ep1a, cdc42se2, cdc6, cdc7, cdca5, cdca7l, cdca8, cdh11, cdh15, cdh18a, cdh2, cdh6, cdhr1a, cdk1, cdk2, cdk6, cdkn1ba, cdkn3, cdon, cdr2l, cebpb, cebpd, celf2, celsr1a, cenpe, cenpf, cenph, cenpi, cenpo, cenpw, cep112, cep162, cep170aa, cep44, cep89 (PMID 26011545)
- cercam, cert1a, cfap263, cfap57, cftr, chaf1b, chd3, chn2, chrnb2, chrnd, chst11, chst14, chst15a, chst7, chsy1, chsy3, chtf8, cica, cip2a, cita, cited2, cited4a, ckba, ckbb, ckma, cks1b, cks2, clcf1, clcn2c, cldn11a, cldn11b, clint1b, clip2, clocka, cngb1a, cnn3b, cnstb, cntfr, cntln, cntn2, cobl, col18a1a, col1a1a, col1a1b, col1a2, col28a1b, col5a1, col5a2a, col6a2, col8a1a, col9a1a, colec12, COLGALT1, cox6a2, cpamd8, cpeb4a, cped1, CPLX2, cpne2, cpxm1a, cpz, crabp1b, crabp2b, creb1b, creb3l1, crim1, crybg1b, csmd1a, cspg4, csrnp3, ctc1, ctdp1, ctdsp2, ctdspl2b, cthrc1a, ctnna2, ctnnd2a, ctnnd2b, ctns, ctsk, ctso, cttnbp2nla, cux1a, cxadr, cxcl12a, cxcl18b, cyb561d1, cyfip2, cygb2, cyp26b1, cyp2ae1, cyp7a1b, cyp7b1, dab1a, dab2ipa, dab2ipb, dacha, dachb, dachc, dap, dapk1, dbf4, dbn1, dcbld1, dcbld2, dchs1a, dck, dclk2a, dcn, dct, dctd, ddc, ddit4, ddr1, def8, dennd2b, dennd3a, dennd4a, dennd5b, depdc1, deptor, desma, dgkaa, dgkh, dhcr24, dhfr, dhx58, diaph2, diaph3, dip2a, dip2ca, dip2cb, dipk2aa, disp1, dkk1b, dlg1a, dlg3, dlg5a, dlgap3, dlgap4b, dlgap5, dmd, dna2, dnah5, dnase2, dnm1b, dnmt3ab, dnph1, dock10, dock11 (PMID 26011545)
- dock3, dock4b, dock5, dock9b, dok4, dok6, dolpp1, dpf3, dpy19l3, dpydb, dpysl2b, dpysl3, drd1b, dsc2l, dsela, dtl, dtymk, dusp14, dusp3a, dync2li1, dysf, e2f7, e2f8, ebf2, ebp, eci1, ect2, eda, edil3a, eea1, eeig2a, eepd1, efcab11, efemp2a, efna1a, efnb1, efnb3b, egfra, egln2, egr1, ehbp1l1b, eif4e2, elavl4, elfn1b, elmod3, elovl5, elovl6, emd, eme1, emilin1a, eml3, emp2, enah, eno1b, enox2, enpp1, enpp5, entpd1, entpd5b, epha3, epha4a, epha7, ephb2b, ephb3a, ephx2, eps8l3b, epsti1, erap1a, erc1b, ercc6l, erlin1, erlin2, esco2, espl1, esrrga, esyt1b, etnppl, eva1ab, exo1, extl3, eya1, eya4, ezh1, f13a1b, f2r, faap24, fam107b, fam110b, fam171a1, fam171a2a, fam184b, fam20cb, fam49al, cyribb, sack1d, fam89b, fancc, fancf, fanci, fancl, fap, farp2, fars2, fat1a, fat3a, faxcb, fbxl16, fbxl17, fbxl7, fbxo16, fbxo41, fbxo5, fcho1, fgf12a, fgf13a, fgfr1a, fgfr1b, fgfr2, fgfr4, fgfrl1a, fgfrl1b, fhip1aa, fhl1a, fhl3a, fibina, fibpb, fign, fip1l1a, fkbp10b, fkbp1ab, fkbp1b, fkbp5, fli1, flnca, flncb, flot1a, flot2a, flrt2, flrt3, fmnl2a, fmnl3, fn1a, fn1b, fndc1, fndc3ba, fndc5b, fosl1b, foxf1, foxm1, foxn3 (PMID 26011545)
- foxo3b, foxo6b, foxp1b, foxp4, fras1, frmpd4, frs2a, fryb, fscn1a, fstb, fstl1b, fth1b, fto, ftr53, ftr56, ftr66, furina, furinb, fut8a, fzd10, fzd7a, fzr1b, g2e3, gab1, gabra2a, gabra3, gabrb2a, gabrg2, gadd45ga, gal3st2, galcb, galnt1, galnt18b, galnt7, galt, gas1a, gas1b, gas2l3, gbp2, gcnt4a, gcnt7, gdf10a, gdpd2, gdpd5b, gem, ggt5a, ggt5b, gh1, ghra, gins1, gins4, git2a, gja1b, gjb3, gjc4b, gli2a, gli2b, gli3, glipr2l, glra1, glrbb, gmppab, gna12a, gnai2b, gnai3, gnat2, gnb2, gng2, golim4b, gpc1a, gpc1b, gpc3, gpm6bb, gpr137c, gpr146, gpr156, gpr61, gprc5ba, gpsm2, gpx7, gramd1bb, gramd4b, grb10a, greb1, gria1a, gria3b, gria4a, grid1a, grin2bb, grin2cb, grip1, grip2a, gripap1, grk5l, grm6a, gsdmeb, gsna, gstk1, gstm.1, gstr, gstt1a, gsx1, gtse1, gulp1a, gxylt1a, gypc, gys1, h1-0, h1-10, h3f3c, has1, haus3, haus4, haus5, hcar1-4, hdac6, hes4, hexa, hhat, hhla2a.1, hipk1a, hipk2, hist2h3c, histh1l1, hivep2a, hivep3a, hmces, hmcn2, hmga2, hmgb1b, hmgb2a, hmgb2b, hmgcra, hmgn7, hmmr, hnf1ba, hnrnpa0a, hnrnpa0b, hnrnpa1a, hnrnpa3, hoxb4a, hoxb6b, hp1bp3, hpca, hpcal1, LOC553296, hs2st1b, hs6st1b, hsbp1a, hspb11 (PMID 26011545)
- hspg2, htr2cl1, htra1b, htra3b, hyal2a, hykk.2, ier5l, iffo1b, ifit10, ifitm1, ift140, ift172, ift22, igdcc3, igdcc4, igf1ra, igf1rb, igf2b, igfbp5b, igfbp6b, igsf21a, igsf3, igsf9b, igsf9ba, ikzf2, il11ra, il13ra2, il17ra1a, il17rel, il1rapl1a, il1rapl2, il2rb, ing5b, inhbaa, inhbb, inka1a, inpp4aa, inpp5l, inppl1b, insb, insig1, insrb, ip6k2b, ipo11, iqgap1, iqgap2, iqsec1a, iqsec1b, irgf1, isg15, ism1, ism2a, itfg1, itga10, itga3a, itga3b, itga5, itga6a, itga6b, itga8, itgb1a, itgb2, itgb3b, itgb4, itgb5, itpka, itpr1a, itpr1b, ivns1abpa, ivns1abpb, jac7, jade2, jag1b, jag2b, jazf1b, jcada, jhy, jun, kank4, kansl2, kaznb, kcnab2a, kcnab2b, kcng4a, kcnh1a, kcnj19a, kcnj1a.1, kcnk2a, kcnn3, kcnq5a, kctd1, kctd12.2, kdelr3, kdm6ba, khdrbs1a, kidins220a, kif11, kif13a, kif14, kif15, kif18a, kif20a, kif20ba, kif20bb, kif21a, kif23, kif26bb, kif2c, kif4, kifap3b, kifc1, kirrel1a, kirrel3a, kitlga, klf11b, klf12a, klf12b, klf13, klf2a, klf2b, klf3, klf5a, klf6a, klf6b, klf7a, klf7b, klf8, klhl24a, klhl5, kmt2cb, knl1, knstrn, kpna2, krcp, krt18a.1, krt4, krt8, l3mbtl3, lamb1b, lamb2, lamb4, lamc1, large2, lca5, ldb2a, ldlrad4a, ldlrap1a, lepa, lepr, lfng (PMID 26011545)
- lgals3bp.3, lgi1a, lgi3, lgr4, lgsn, lhcgr, lhfpl6, lifrb, limch1a, limd2, lin28ab, lingo3a, lipf, lipg, llgl1, lmbr1l, lmcd1, lmf2b, lmna, lmo3, lmo7a, lnx1, loxl1, loxl2b, lpar5b, lpin1a, lpp, lrch1, lrfn1, lrig1, lrmda, lrp1ab, lrp8, lrrc4ba, lrrfip1b, lrrn3a, lrrtm1, lsp1a, lss, ltbp1, ltbp3, lum, luzp1, lxn, ly75, lypd6, lzts2a, macf1a, macrod1, macrod2, macroh2a2, mad2l1, mafba, mafbb, magi1b, magi2a, magi2b, malrd1, man1a1, man1a2, man1b1a, man2c1, map2k1, map2k5, map3k10, map3k15, mapk13, maptb, marcksa, marcksb, marveld1, mast2, mbnl2, mbnl3, mboat2a, mc1r, mcama, mcf2l2, mcf2la, mcl1b, mcm10, mcm8, mctp2a, saxo6, mef2aa, mef2ca, mef2cb, megf6a, megf6b, meis1a, meis1b, melk, mex3a, mex3b, mfap5, mfge8b, slc75a1, mfsd2aa, mfsd2ab, mgat4c, mgat5, mical3b, mideasa, mideasb, mindy3, mis18bp1, mki67, mkxa, mmp14a, mmp14b, mmp15a, mmp15b, mmp2, mmp23ba, mmp9, mmrn2a, mms22l, mn1b, morn2, mpdu1a, mpp2b, mrc2, ms4a17a.11, ms4a17a.6, ms4a17a.7, ms4a17a.8, ms4a17a.9, msh3, msi2a, msi2b, msmo1, mtcl2, mtcl3a, mthfsd, mtmr11, mtnr1ab, mtx3, mus81, mutyh, mxb, mxc, mxd1, mxra5b, mxra8b, myb, mybl1, mybl2b, mybpc1, mybphb, mycbp2 (PMID 26011545)
- mycla, mydgf, myh14, myl13, mylipa, myo10, myo18ab, myo1b, myo1ca, myo5aa, myo5b, myo6b, myo9aa, myod1, myofl, nab1b, nav1a, nav1b, nav3, nbeaa, ncalda, ncam1a, ncam1b, ncapd2, ncapd3, ncapg, ncapg2, ncaph, nck2a, nck2b, ncor2, ndc80, ndnf, ndnfl, ndrg1a, ndrg2, ndst2a, ndst2b, ndst3, nectin1a, nectin3b, nedd4l, nedd9, nefma, negr1, neil3, nek2, nes, neurl1ab, nfatc1, nfatc3a, nfatc3b, nfia, nfic, nfixb, ngfra, ngfrb, nherf4b, nhsl1a, nhsl1b, nhsl2, niban1b, nid1a, nkain4, nkd1, nlgn2a, nlgn2b, nlk2, nmrk1, notch1b, notch3, notum1a, nova1, nova2, npffr1l2, nphs1, npnta, npr3, nr2f1a, nr2f2, nr6a1b, nrarpa, nrbp2a, nrbp2b, nrg2a, nrg2b, nrgna, nrip1b, nrp1b, nrp2a, nrp2b, nrxn1a, nrxn2a, nrxn3a, nsd2, nsl1, nt5dc2, ntd5, ntm, ntn2, nucks1a, nuf2, nusap1, nxn, oip5, olfm1b, olfml1, opcml, ophn1, or30bt3, orc5, orc6, osbpl3b, osbpl5, osr1, otog, oxct1a, pabpc1b, pacsin1b, pag1, pak6b, palld, palm1b, palm3, pamr1b, cenpm, pank1a, pappa2, pappab, paqr6, paqr7b, pard3ab, parp3, parp8, parpbp, patj, pax3a, pax9, pbk, pbx3b, pbxip1b, pcbp4, pcdh15b, pcdh18a, pcdh19, pcdh1b, pcdh1g12, pcdh7a, pcdh7b, pcgf5a (PMID 26011545)
- pcgf5b, pcna, pcolce2b, pcolcea, pcsk9, pde11al, pde3a, pde4ba, pde5ab, pde6ga, pde8b, pdgfbb, pdgfra, pdgfrl, pdia4, pdia5, pdk2a, pdlim2, pdlim4, pdxka, pdzd2, pdzrn3b, pgr, phactr4b, phf19, phf2, phldb1a, phldb1b, phldb2a, phldb2b, pias4b, piezo1, pif1, pik3r1, pip4k2ab, pitpnm3, pitx2, piwil2, pkd1a, pkd2, pkdcca, pknox2, pkp3a, pkp3b, pla2r1, plagl2, plce1, plch2a, plcl1, pld1b, pleca, plekha1b, plekha5, plekha6, plekha7a, plekha7b, plekhg4, plekho1b, plin6, plk1, plk2a, plk4, plp2b, plpp2a, plpp2b, plpp3, plscr3b, plxdc2b, plxna2, plxna3, plxnb1a, plxnb2a.1, pnocb, poglut1, pola1, pole, postna, pot1, ppap2d, ppargc1a, ppdpfb, ppm1e, ppp1r13l, ppp1r1c, ppp1r3cb, ppp1r3da, ppp1r9alb, ppp1r9ba, ppp2r3a, ppp2r5a, ppp3ca, prc1b, prdm5, prdx4, prex1, prf1.5, prickle2b, prim1, prim2, primpol, prkab1a, prkag2b, prkcba, prkcbb, prkcz, prkd1, prkd3, prr11, prrx1b, prss16, psmc3ip, ptbp3, ptch1, pter, ptger2a, ptger2b, ptger4b, ptges, ptgir, ptgr1.1, pth1r, ptk2ba, ptk7a, ptpn11b, ptprb, ptprea, ptprfb, ptprga, ptprja, ptprk, ptprsa, ptprt, ptprua, pttg1, ptx3a, pvrl2l, qki2, qsox1, quob, rab30, rac3a, rac3b, racgap1, rad51b, rad51c, rad51d, rad52, rad54b, rad54l, rag2 (PMID 26011545)
- rai14, ralgapa2, ralgps2, raly, rap1gap2a, rapgef3, raph1a, raraa, rarga, rasa3, rasgef1ba, rasgef1bb, rasl11b, rbbp8nl, rbfox1, rbfox1l, rbfox3a, rbm10, rbms2b, rbms3, rbp3, rc3h2, recql4, reep2, renbp, rerglb, rfx1b, rgcc, rgl1, rgl2, rgl3a, rgma, rgmb, rgs12a, rgs17, rgs19, rgs3b, rgs7bpa, rhcgl1, rhobtb4, rims1a, rin3, ripor1, rit1, rnd1b, rnf130, rnf144aa, rnf144ab, rnf44, rnls, robo1, rock2a, rom1b, ror1, ror2, roraa, rorab, rorc, ros1, rpe65b, rpe65c, rprd2b, rps6ka1, rpz4, rpz5, rragd, rrbp1b, rrm1, rrm2, rsph10b, rspo2, rsrc1, rtkn2, rtknb, rttn, rufy2, runx1, runx1t1, runx2b, rxraa, rxrab, s100a10b, s100t, s100u, s100v2, s1pr1, s1pr2, s1pr3a, saal1, sall1a, sall1b, sall3b, sall4, samd10a, samd11, samm50l, sardh, sash1a, sash1b, sbf2, sc5d, scara3, sccpdhb, scd, scfd2, scg5, scinlb, scn4ab, scube3, scxa, tcf15, sdc2, sdk1a, sdr16c5b, selenoh, sema3ab, sema3b, sema3e, sema3fa, sema3fb, sema3gb, sema3h, sema4ba, sema4c, sema5a, sema5bb, sema6cb, sema6d, septin12, septin9a, serpinb1, serpinh1a, sertad4, setbp1, sfpq, sfrp5, sfxn5b, sgca, sgms2b, sh2d5, sh3d19, sh3kbp1, sh3pxd2aa, shank1, shank3a, shda, shisa8b, shox, shtn1, sik1, sim1a (PMID 26011545)
- sipa1l1, sipa1l2b, six1a, six1b, six2a, ska3, skia, skib, slc12a10.2, slc12a10.3, slc12a3, slc13a2, slc13a3, slc15a2, slc19a3a, slc22a16, slc24a3, slc25a21, slc25a22a, slc25a48, slc29a2, slc2a15b, slc35f3a, slc37a4b, slc43a1b, slc43a3b, slc44a2, slc44a5b, slc47a4, slc4a11, slc4a8, slc6a16a, slc6a6a, slc7a10b, slc7a2, slc8a1b, slc9a3.2, slco3a1a, slco4a1, slf2, slit1a, slit2, slit3, slitrk3a, slitrk4, slitrk5b, slmapb, slx4ip, smad3b, smad6a, smad6b, smap1, smarca1, smarca2, smarcd3a, smarcd3b, smc2, smc4, smtnb, snai2, sncga, sntb1, snx18b, snx19b, snx29, snx33, snx9a, sobpa, socs1a, socs3a, socs3b, sorbs3, sorl1, sort1a, sostdc1b, sox11a, sox11b, sox4a, sox5, sox6, sox9a, sp100.1, sp100.3, spag6, spag9a, sparc, spata13, spc24, specc1, spegb, sphk2, spns2, spock1, spon2a, spsb4a, sptan1, sptlc2a, sqlea, src, srd5a1, srgap1a, srgap2, srgap3, srpx, srpx2, ssbp4, ssuh2rs1, st6gal2a, st6galnac3, st6galnac5b, stab2, stag1a, stag1b, stard9, stau2, stc2a, steap4, stil, stim1b, stim2b, stk17a, stmn1a, stmn1b, stom, ston2, sts, stx2b, stx3b, stxbp5b, suclg2, sulf1, sulf2b, sult1st1, sult1st9, sult2st1, sult2st3, sult3st1, svila, swap70b, swi5, syndig1l, syne1a, syne1b, synm, synpo2lb, sypl1, syt4, syt9b, tacc3, tacr1a (PMID 26011545)
- tafa5a, tanc1a, tanc1b, tanc2a, taok3a, tapbpl, tbc1d22a, tbc1d24, tbc1d32, tbc1d9, tbcelb, tbl1xr1a, tbx19, tbx3a, tcea2, tcf19l, tcf7l1a, tcf7l1b, tcf7l2, tcp11l2, tdo2a, tdp1, tdrd7b, tead3a, tecrb, tekt3, tenm1, tenm3, tent5c, tert, tfpia, tgfb1a, tgfbr2b, thbd, thbs1b, thbs2b, thbs4b, them4, thnsl2, thrab, thrb, timp2a, timp2b, tinagl1, tjp1a, tjp2a, tle2a, tle3a, tle3b, tll1, tln2a, tlx2, tm7sf2, tmed1a, tmeff1b, tmeff2b, tmem108, tmem121ab, tmem132e, tmem176, tmem204, tmem26a, tmem26b, tmem59l, tmem86a, tmigd1, tmsb2, tmt1a.1, tmtc1, tmtc2a, tncb, tnca, tnfrsf11a, tnfrsf21, tnfsf10l, tnfsf11, tnika, tnrc6c1, tns1a, tns1b, top2a, tox, tox3, tp53bp2b, tp53i11b, tp53inp1, tp53inp2a, tpst1, tpx2, trabd2a, traf4a, trarg1a, trarg1b, trim35-14, trim62.1, trim69, trip10a, trip13, trpa1b, trpc6b, trpv4, tsc1b, tsc22d3, tsku, tspan11, tspan12, tspan18b, tspan34b, tspan5b, tspan9a, ttc39a, ttk, ttll3, ttll5, ttll9, ttyh2, ttyh3a, ttyh3b, tuba1b, tuba1c, tube1, tuft1a, tuft1b, tusc3, twist1b, twist2, txndc16, tyms, tyrp1b, uba7, ubash3bb, ube2ql1, ube2s, ubtd2, ubtfl, ugp2b, ugt5b4, ugt5c1, ugt5c2, ugt5e1, ulk1b, unc5b, unga, unm_hu7912, usp54a, usp54b, usta, uvrag, uxs1, vamp5 (PMID 26011545)
- vaspb, vat1, vav2, vav3b, vegfc, veph1, vezf1a, vim, vipr2, vldlr, vps8, vrk2, vsir, vstm4b, wasf1, wdfy3, wdhd1, wdpcp, wdr35, wdr62, wee1, wfdc2, whrna, wif1, wipi1, wnt1, wnt3a, wscd2, wt1b, wwox, xrcc4, xylt1, zbtb16a, zbtb20, tslig1, zcchc24, zdhhc8b, zeb1b, zeb2a, zfand3, zfhx4, zfp36l1a, zfp36l1b, zfp36l2, zfpm1, zmiz1a, zmp:0000000650, znf219, znf367, znf385a, znf385c, znf395a, znf438, znf503, znf511, znf827, znfl1, znrf3, zranb3, zwilch, zyx (PMID 26011545)

Effects on cell and tissue processes:
- Methyl Methanesulfonate results in increased apoptotic process, in Embryo, Nonmammalian, Cell Line (PMID 26011545)
- Methyl Methanesulfonate results in decreased cell growth, in Embryo, Nonmammalian, Cell Line (PMID 26011545)
